AdaA regulon
Bacillus subtilis subsp. subtilis str. 168, RegPrecise 3

Biological process: DNA alkylation response
Regulator family: AraC
Regulator locus tag: BSU01810
Regulog: AdaA - Bacillales
Regulator type: Transcription factor
Regulation mode: activator
Size: 3 genes in 2 operons
Method: comparative genomics reconstruction; positions are relative to the first gene's start codon

Regulated operons:
Operon adaA-adaB
  Site: TTTGTTAT-(0)-CTTGCTAT at -187 (score 8.3)
  adaA (BSU01810): Methylphosphotriester-DNA alkyltransferase / Transcriptional regulator of adaptative response to DNA alkylation, AraC/XylS family
  adaB (BSU01820): Methylated-DNA--protein-cysteine methyltransferase (EC 2.1.1.63)
Operon alkA
  Site: AGCAAGAT-(0)-AACAAAAT at -97 (score -1.5)
  alkA (BSU01800): DNA-3-methyladenine glycosylase II (EC 3.2.2.21)
